Curated chemical-gene interactions, Comparative Toxicogenomics Database
Organism: Homo sapiens

Effects on cell and tissue processes:
- the compound results in increased DNA methylation, in Serum (PMID 23933504)

Compound: octachlorodibenzo-4-dioxin (MeSH C018117)
